DEPP1: pathway-derived functional interactions
Reactome functional interaction network. Organism: Homo sapiens.

- DEPP1 is acted on by [expression control] EP300.